yeast-GEM: Transport [erm, mm]
Organism: Saccharomyces cerevisiae S288C
30 reactions.

1. phosphatidate (1-16:0, 2-16:1) transport, ER membrane-mitochondrial membrane (r_3759)
   phosphatidate (1-16:0, 2-16:1) [endoplasmic reticulum membrane] <=> phosphatidate (1-16:0, 2-16:1) [mitochondrial membrane]

2. phosphatidate (1-16:1, 2-16:1) transport, ER membrane-mitochondrial membrane (r_3760)
   phosphatidate (1-16:1, 2-16:1) [endoplasmic reticulum membrane] <=> phosphatidate (1-16:1, 2-16:1) [mitochondrial membrane]

3. phosphatidate (1-18:0, 2-16:1) transport, ER membrane-mitochondrial membrane (r_3761)
   phosphatidate (1-18:0, 2-16:1) [endoplasmic reticulum membrane] <=> phosphatidate (1-18:0, 2-16:1) [mitochondrial membrane]

4. phosphatidate (1-18:1, 2-16:1) transport, ER membrane-mitochondrial membrane (r_3762)
   phosphatidate (1-18:1, 2-16:1) [endoplasmic reticulum membrane] <=> phosphatidate (1-18:1, 2-16:1) [mitochondrial membrane]

5. phosphatidate (1-16:0, 2-18:1) transport, ER membrane-mitochondrial membrane (r_3763)
   phosphatidate (1-16:0, 2-18:1) [endoplasmic reticulum membrane] <=> phosphatidate (1-16:0, 2-18:1) [mitochondrial membrane]

6. phosphatidate (1-16:1, 2-18:1) transport, ER membrane-mitochondrial membrane (r_3764)
   phosphatidate (1-16:1, 2-18:1) [endoplasmic reticulum membrane] <=> phosphatidate (1-16:1, 2-18:1) [mitochondrial membrane]

7. phosphatidyl-L-serine (1-16:0, 2-16:1) transport, ER membrane-mitochondrial membrane (r_3765)
   phosphatidyl-L-serine (1-16:0, 2-16:1) [endoplasmic reticulum membrane] <=> phosphatidyl-L-serine (1-16:0, 2-16:1) [mitochondrial membrane]

8. phosphatidyl-L-serine (1-16:1, 2-16:1) transport, ER membrane-mitochondrial membrane (r_3766)
   phosphatidyl-L-serine (1-16:1, 2-16:1) [endoplasmic reticulum membrane] <=> phosphatidyl-L-serine (1-16:1, 2-16:1) [mitochondrial membrane]

9. phosphatidyl-L-serine (1-18:0, 2-16:1) transport, ER membrane-mitochondrial membrane (r_3767)
   phosphatidyl-L-serine (1-18:0, 2-16:1) [endoplasmic reticulum membrane] <=> phosphatidyl-L-serine (1-18:0, 2-16:1) [mitochondrial membrane]

10. phosphatidyl-L-serine (1-18:1, 2-16:1) transport, ER membrane-mitochondrial membrane (r_3768)
   phosphatidyl-L-serine (1-18:1, 2-16:1) [endoplasmic reticulum membrane] <=> phosphatidyl-L-serine (1-18:1, 2-16:1) [mitochondrial membrane]

11. phosphatidyl-L-serine (1-16:0, 2-18:1) transport, ER membrane-mitochondrial membrane (r_3769)
   phosphatidyl-L-serine (1-16:0, 2-18:1) [endoplasmic reticulum membrane] <=> phosphatidyl-L-serine (1-16:0, 2-18:1) [mitochondrial membrane]

12. phosphatidyl-L-serine (1-16:1, 2-18:1) transport, ER membrane-mitochondrial membrane (r_3770)
   phosphatidyl-L-serine (1-16:1, 2-18:1) [endoplasmic reticulum membrane] <=> phosphatidyl-L-serine (1-16:1, 2-18:1) [mitochondrial membrane]

13. phosphatidyl-L-serine (1-18:0, 2-18:1) transport, ER membrane-mitochondrial membrane (r_3771)
   phosphatidyl-L-serine (1-18:0, 2-18:1) [endoplasmic reticulum membrane] <=> phosphatidyl-L-serine (1-18:0, 2-18:1) [mitochondrial membrane]

14. phosphatidyl-L-serine (1-18:1, 2-18:1) transport, ER membrane-mitochondrial membrane (r_3772)
   phosphatidyl-L-serine (1-18:1, 2-18:1) [endoplasmic reticulum membrane] <=> phosphatidyl-L-serine (1-18:1, 2-18:1) [mitochondrial membrane]

15. phosphatidylethanolamine (1-16:0, 2-16:1) transport, mitochondrial membrane-ER membrane (r_3773)
   phosphatidylethanolamine (1-16:0, 2-16:1) [mitochondrial membrane] <=> phosphatidylethanolamine (1-16:0, 2-16:1) [endoplasmic reticulum membrane]

16. phosphatidylethanolamine (1-16:1, 2-16:1) transport, mitochondrial membrane-ER membrane (r_3774)
   phosphatidylethanolamine (1-16:1, 2-16:1) [mitochondrial membrane] <=> phosphatidylethanolamine (1-16:1, 2-16:1) [endoplasmic reticulum membrane]

17. phosphatidylethanolamine (1-18:0, 2-16:1) transport, mitochondrial membrane-ER membrane (r_3775)
   phosphatidylethanolamine (1-18:0, 2-16:1) [mitochondrial membrane] <=> phosphatidylethanolamine (1-18:0, 2-16:1) [endoplasmic reticulum membrane]

18. phosphatidylethanolamine (1-18:1, 2-16:1) transport, mitochondrial membrane-ER membrane (r_3776)
   phosphatidylethanolamine (1-18:1, 2-16:1) [mitochondrial membrane] <=> phosphatidylethanolamine (1-18:1, 2-16:1) [endoplasmic reticulum membrane]

19. phosphatidylethanolamine (1-16:0, 2-18:1) transport, mitochondrial membrane-ER membrane (r_3777)
   phosphatidylethanolamine (1-16:0, 2-18:1) [mitochondrial membrane] <=> phosphatidylethanolamine (1-16:0, 2-18:1) [endoplasmic reticulum membrane]

20. phosphatidylethanolamine (1-16:1, 2-18:1) transport, mitochondrial membrane-ER membrane (r_3778)
   phosphatidylethanolamine (1-16:1, 2-18:1) [mitochondrial membrane] <=> phosphatidylethanolamine (1-16:1, 2-18:1) [endoplasmic reticulum membrane]

21. phosphatidylethanolamine (1-18:0, 2-18:1) transport, mitochondrial membrane-ER membrane (r_3779)
   phosphatidylethanolamine (1-18:0, 2-18:1) [mitochondrial membrane] <=> phosphatidylethanolamine (1-18:0, 2-18:1) [endoplasmic reticulum membrane]

22. phosphatidylethanolamine (1-18:1, 2-18:1) transport, mitochondrial membrane-ER membrane (r_3780)
   phosphatidylethanolamine (1-18:1, 2-18:1) [mitochondrial membrane] <=> phosphatidylethanolamine (1-18:1, 2-18:1) [endoplasmic reticulum membrane]

23. phosphatidylcholine (1-16:0, 2-16:1) transport, ER membrane-mitochondrial membrane (r_3781)
   phosphatidylcholine (1-16:0, 2-16:1) [endoplasmic reticulum membrane] <=> phosphatidylcholine (1-16:0, 2-16:1) [mitochondrial membrane]

24. phosphatidylcholine (1-16:1, 2-16:1) transport, ER membrane-mitochondrial membrane (r_3782)
   phosphatidylcholine (1-16:1, 2-16:1) [endoplasmic reticulum membrane] <=> phosphatidylcholine (1-16:1, 2-16:1) [mitochondrial membrane]

25. phosphatidylcholine (1-18:0, 2-16:1) transport, ER membrane-mitochondrial membrane (r_3783)
   phosphatidylcholine (1-18:0, 2-16:1) [endoplasmic reticulum membrane] <=> phosphatidylcholine (1-18:0, 2-16:1) [mitochondrial membrane]

26. phosphatidylcholine (1-18:1, 2-16:1) transport, ER membrane-mitochondrial membrane (r_3784)
   phosphatidylcholine (1-18:1, 2-16:1) [endoplasmic reticulum membrane] <=> phosphatidylcholine (1-18:1, 2-16:1) [mitochondrial membrane]

27. phosphatidylcholine (1-16:0, 2-18:1) transport, ER membrane-mitochondrial membrane (r_3785)
   phosphatidylcholine (1-16:0, 2-18:1) [endoplasmic reticulum membrane] <=> phosphatidylcholine (1-16:0, 2-18:1) [mitochondrial membrane]

28. phosphatidylcholine (1-16:1, 2-18:1) transport, ER membrane-mitochondrial membrane (r_3786)
   phosphatidylcholine (1-16:1, 2-18:1) [endoplasmic reticulum membrane] <=> phosphatidylcholine (1-16:1, 2-18:1) [mitochondrial membrane]

29. phosphatidylcholine (1-18:0, 2-18:1) transport, ER membrane-mitochondrial membrane (r_3787)
   phosphatidylcholine (1-18:0, 2-18:1) [endoplasmic reticulum membrane] <=> phosphatidylcholine (1-18:0, 2-18:1) [mitochondrial membrane]

30. phosphatidylcholine (1-18:1, 2-18:1) transport, ER membrane-mitochondrial membrane (r_3788)
   phosphatidylcholine (1-18:1, 2-18:1) [endoplasmic reticulum membrane] <=> phosphatidylcholine (1-18:1, 2-18:1) [mitochondrial membrane]